Squalene
Rattus norvegicus, Comparative Toxicogenomics Database, MeSH D013185

Interactions in context:
- Squalene inhibits the reaction [potassium bromate results in increased phosphorylation of AKT1 protein] (PMID 33219891)
- Squalene promotes the reaction [potassium bromate results in increased expression of BAX protein] (PMID 33219891)
- Squalene inhibits the reaction [potassium bromate results in increased expression of BCL2 protein] (PMID 33219891)
- Squalene promotes the reaction [potassium bromate results in increased expression of CASP3 protein] (PMID 33219891)
- Squalene inhibits the reaction [potassium bromate results in decreased activity of CAT protein] (PMID 33219891)
- Squalene inhibits the reaction [potassium bromate results in increased activity of GPT protein] (PMID 33219891)
- Squalene inhibits the reaction [potassium bromate results in decreased activity of GSR protein] (PMID 33219891)
- Squalene inhibits the reaction [potassium bromate results in increased expression of MMP2 protein] (PMID 33219891)
- Squalene inhibits the reaction [potassium bromate results in increased expression of RELA protein] (PMID 33219891)
- Squalene inhibits the reaction [potassium bromate results in increased expression of VEGFA protein] (PMID 33219891)

Effects on cell and tissue processes:
- Squalene inhibits the reaction [potassium bromate results in increased alkaline phosphatase activity], in Kidney (PMID 33219891)
- Squalene inhibits the reaction [[potassium bromate affects creatinine metabolic process] which results in increased abundance of Creatinine], in Kidney (PMID 33219891)
- Squalene inhibits the reaction [[potassium bromate affects glutathione metabolic process] which results in decreased abundance of Glutathione], in Kidney (PMID 33219891)
- Squalene inhibits the reaction [potassium bromate results in decreased glutathione transferase activity], in Kidney (PMID 33219891)
- Squalene inhibits the reaction [potassium bromate results in increased L-aspartate:2-oxoglutarate aminotransferase activity], in Kidney (PMID 33219891)
- Squalene inhibits the reaction [[potassium bromate affects lipid catabolic process] which results in increased abundance of Thiobarbituric Acid Reactive Substances], in Kidney (PMID 33219891)
- Squalene inhibits the reaction [potassium bromate results in decreased micronucleus organization], in Bone Marrow, Erythroid Precursor Cells (PMID 33219891)
- Squalene inhibits the reaction [potassium bromate results in decreased superoxide dismutase activity], in Kidney (PMID 33219891)
